Organism: Homo sapiens
Source: miRTarBase
Content: experimentally tested microRNA to target interactions; genes are those of the organism named

Repressed targets with strong evidence (2):
- FBXW7 (F-box and WD repeat domain containing 7): Luciferase reporter assay, Western blotting, Immunofluorescence, qRT-PCR; PMID 32588541
- PTEN (phosphatase and tensin homolog): Luciferase reporter assay, Western blotting; PMID 32194673

Weak evidence from CLASH, PMID 23622248 (14):
- COMMD4 (COMM domain containing 4)
- TRIM49C (tripartite motif containing 49C)
- FDXR (ferredoxin reductase)
- FADS2 (fatty acid desaturase 2)
- CCDC47 (coiled-coil domain containing 47)
- PAK2 (p21 (RAC1) activated kinase 2)
- DENND4B (DENN domain containing 4B)
- ANKRD27 (ankyrin repeat domain 27)
- LAMB1 (laminin subunit beta 1)
- RAN (RAN, member RAS oncogene family)
- KLHL15 (kelch like family member 15)
- RTF2 (replication termination factor 2)
- SOAT1 (sterol O-acyltransferase 1)
- CHMP2A (charged multivesicular body protein 2A)

Weak evidence from HITS-CLIP, PMID 19536157 (5):
- MTPN (myotrophin)
- SIGLEC8 (sialic acid binding Ig like lectin 8)
- DERL2 (derlin 2)
- MUC21 (mucin 21, cell surface associated)
- MRPS16 (mitochondrial ribosomal protein S16)

Weak evidence from HITS-CLIP, PMID 21572407 (2):
MRPS10, PGM3

Weak evidence from HITS-CLIP, PMID 23313552 (7):
- CERK (ceramide kinase)
- PNO1 (partner of NOB1 homolog)
- MCF2L2 (MCF.2 cell line derived transforming sequence-like 2)
- IER3IP1 (immediate early response 3 interacting protein 1)
- FKBP15 (FKBP prolyl isomerase family member 15)
- FYN (FYN proto-oncogene, Src family tyrosine kinase)
- EMC8 (ER membrane protein complex subunit 8)

Weak evidence from HITS-CLIP, PMID 23824327 (18):
- ALG14 (ALG14 UDP-N-acetylglucosaminyltransferase subunit)
- C8orf33 (chromosome 8 open reading frame 33)
- CCDC171 (coiled-coil domain containing 171)
- CFAP263 (cilia and flagella associated protein 263)
- FFAR4 (free fatty acid receptor 4)
- FKBP9 (FKBP prolyl isomerase 9)
- HIF1AN (hypoxia inducible factor 1 subunit alpha inhibitor)
- MYO1H (myosin IH)
- OCIAD2 (OCIA domain containing 2)
- ORAI2 (ORAI calcium release-activated calcium modulator 2)
- OTUD7B (OTU deubiquitinase 7B)
- PAQR3 (progestin and adipoQ receptor family member 3)
- PLAAT3 (phospholipase A and acyltransferase 3)
- POLQ (DNA polymerase theta)
- RPH3AL (rabphilin 3A like (without C2 domains))
- SH2B3 (SH2B adaptor protein 3)
- VIPR1 (vasoactive intestinal peptide receptor 1)
- YIPF4 (Yip1 domain family member 4)

Weak evidence from HITS-CLIP, PMID 27418678 (4):
- TRMT2B (tRNA methyltransferase 2B)
- KLHL11 (kelch like family member 11)
- ZNF417 (zinc finger protein 417)
- TIGD5 (tigger transposable element derived 5)

Weak evidence from HITS-CLIP, PMID 28735896 (2):
- KIAA1671 (KIAA1671)
- NKX6-3 (NK6 homeobox 3)

Weak evidence from PAR-CLIP, HITS-CLIP, PMID 21572407 (2):
- STRN3 (striatin 3)
- SPRY1 (sprouty RTK signaling antagonist 1)

Weak evidence from PAR-CLIP, PMID 20371350 (5):
C11orf24, NAA30, PRRC2B, ZBTB46, ZNF277

Weak evidence from PAR-CLIP, PMID 21572407 (18):
- AGBL5 (AGBL carboxypeptidase 5)
- ARK2N (arkadia (RNF111) N-terminal like PKA signaling regulator 2N)
- EFCAB11 (EF-hand calcium binding domain 11)
- IBA57 (iron-sulfur cluster assembly factor IBA57)
- KIAA1958 (KIAA1958)
- MTHFD2 (methylenetetrahydrofolate dehydrogenase (NADP+ dependent) 2, methenyltetrahydrofolate cyclohydrolase)
- MYLIP (myosin regulatory light chain interacting protein)
- NWD1 (NACHT and WD repeat domain containing 1)
- PRRG4 (proline rich and Gla domain 4)
- PSMG1 (proteasome assembly chaperone 1)
- PTGR3 (prostaglandin reductase 3)
- RAB3D (RAB3D, member RAS oncogene family)
- SELENOH (selenoprotein H)
- SMARCA5 (SNF2 related chromatin remodeling ATPase 5)
- UGT2B10 (UDP glucuronosyltransferase family 2 member B10)
- ZBTB43 (zinc finger and BTB domain containing 43)
- ZNF460 (zinc finger protein 460)
- ZNF695 (zinc finger protein 695)

Weak evidence from PAR-CLIP, PMID 22012620 (3):
- DST (dystonin)
- ELAVL2 (ELAV like RNA binding protein 2)
- SLC7A11 (solute carrier family 7 member 11)

Weak evidence from PAR-CLIP, PMID 22291592 (2):
PRR14L TNFAIP2

Weak evidence from PAR-CLIP, PMID 23446348 (8):
BMP8A, CTDSPL, F2RL3, LRRC55, MIXL1, NCAPG2, SOD2, ZFP62

Weak evidence from PAR-CLIP, PMID 23592263 (16):
- ANKEF1 (ankyrin repeat and EF-hand domain containing 1)
- BAZ2B (bromodomain adjacent to zinc finger domain 2B)
- GM2A (ganglioside GM2 activator)
- KIAA1586 (KIAA1586)
- MDM2 (MDM2 proto-oncogene)
- OPA3 (outer mitochondrial membrane lipid metabolism regulator OPA3)
- PARD6B (par-6 family cell polarity regulator beta)
- PPP1R37 (protein phosphatase 1 regulatory subunit 37)
- SLC33A1 (solute carrier family 33 member 1)
- SNRPD1 (small nuclear ribonucleoprotein D1 polypeptide)
- TAF8 (TATA-box binding protein associated factor 8)
- TMEM239 (transmembrane protein 239)
- TNFRSF13C (TNF receptor superfamily member 13C)
- TOR1B (torsin family 1 member B)
- VAV3 (vav guanine nucleotide exchange factor 3)
- ZBTB8B (zinc finger and BTB domain containing 8B)

Weak evidence from PAR-CLIP, PMID 24398324 (2):
- UBE2Z (ubiquitin conjugating enzyme E2 Z)
- CCNT2 (cyclin T2)

Weak evidence from PAR-CLIP, PMID 26701625 (11):
NUGGC, C17orf75, FBXO44, PIK3CD, SUPT7L, HP1BP3, ARPIN-AP3S2, AP3S2, PRPS1, LILRA2, TRAF6

Weak evidence from PAR-CLIP, PMID 27292025 (13):
B4GALT7, CAD, DYNC1LI2, EIF5A2, IMP4, NKAP, OR2A4, PKNOX1, TANK, TXNDC15, UGDH, VHLL, ZNF383

microRNA: hsa-miR-500a-3p
